EC 1.2.5.1: pyruvate dehydrogenase (quinone) (BRENDA) (part 2 of 2)

Organism:
- no activity in Desulfocarbo indianensis [An 2014]
- no activity in Fructobacillus [Endo 2015]

References:
[Endo 2015] Endo, A.; Tanizawa, Y.; Tanaka, N.; Maeno, S.; Kumar, H.; Shiwa, Y.; Okada, S.; Yoshikawa, H.; Dicks, L.; Nakagawa, J.; Arita, M. Comparative genomics of Fructobacillus spp. and Leuconostoc spp. reveals niche-specific evolution of Fructobacillus spp. (2015), BMC Genomics, 16, 1117.
[An 2014] An, T.T.; Picardal, F.W. Desulfocarbo indianensis gen. nov., sp. nov., a benzoate-oxidizing, sulfate-reducing bacterium isolated from water extracted from a coal bed (2014), Int. J. Syst. Evol. Microbiol., 64, 2907-2914.